Text mining of the figure suggests these Homo sapiens genes: CPSF4, NAMPT, TYRP1

Caption: Map of the NAD±biosynthetic pathway. To clarify the interpretation of the ‘in vivo' experiments described in the test, the NAD+biosynthetic pathway is schematically reported: NAD+ can be synthesized from tryptophan (de novo synthesis) or nicotinic acid -NicA- or nicotinamide -Nam- (salvage pathway). NAD+synthesis via tryptophan is performed by several reactions that lead to quinolinic acid (Quin) synthesis: this is next converted into nicotinic acid mononucleotide (NAMN) and NAMN to desamido-NAD (NAAD) and eventually into NAD+. Diversely, in the major salvage pathway of NAD+synthesis, NAM can be converted into nicotinamide mononucleotide (NMN) by nicotinamide phosphoribosyltransferase (NAMPT) and NMN is further converted into NAD+ by NMN adenylyltransferase (NMNAT 1 and 2 nuclear and cytoplasmic isoforms respectively, NMNAT3 mitochodrial isoform). The asterisk indicates a reaction, catalyzed by NAD+ glycohydrolase, which bears close similarity with the family of ADP ribosyl cyclases. However, all the NAD+-transforming enzyme families mentioned above (i.e., Mono ADP-ribosyl transferases, PARPs, sirtuins) share with ADP ribosyl cyclases/NAD+ glycohydrolases the property of releasing NAM from NAD+
Paper: Redox control of glutamine utilization in cancer. L Alberghina, et al. Cell Death Dis. 2014 Dec;5(12):e1561. PMC4454159, F4
Pathway figure: Map of the NAD±biosynthetic pathway
